MetaCyc pathway: superpathway of aromatic compound degradation via 3-oxoadipate

60 reactions in ModelSEED biochemistry, ordered through shared intermediates.

1. rxn00171 | acetaldehyde:NAD+ oxidoreductase (CoA-acetylating) | NAD + CoA + Acetaldehyde <=> NADH + Acetyl-CoA + H+ | EC 1.2.1.10; dG'0 -4.9 +/- 0.6 kcal/mol (openTECR)
2. rxn00598 | Succinyl-CoA:acetyl-CoA C-acyltransferase | Acetyl-CoA + Succinyl-CoA <=> CoA + 3-Oxoadipyl-CoA | EC 2.3.1.-, 2.3.1.16, 2.3.1.174; dG'0 7.6 +/- 0.7 kcal/mol (eQuilibrator)
3. rxn02143 | Succinyl-CoA:3-oxoadipate CoA-transferase | Succinyl-CoA + 3-Oxoadipate <=> Succinate + 3-Oxoadipyl-CoA | EC 2.8.3.6; dG'0 2.8 +/- 1.5 kcal/mol (dGPredictor)
4. rxn00540 | 4-hydroxy-2-oxopentanoate pyruvate-lyase (acetaldehyde-forming) | Pyruvate + Acetaldehyde <=> 4-Hydroxy-2-oxovalerate | EC 4.1.3.39; dG'0 -2.4 +/- 0.5 kcal/mol (eQuilibrator)
5. rxn46208 | unnamed reaction | 4-Hydroxy-2-oxovalerate <=> H2O + (2Z)-2-hydroxypenta-2,4-dienoate | dG'0 5.1 +/- 0.5 kcal/mol (eQuilibrator)
6. rxn02369 | 2-Carboxy-2,5-dihydro-5-oxofuran-2-acetate lyase (decyclizing) | 4-Carboxymuconolactone <=> H+ + 3-Carboxy-cis,cis-muconate | EC 5.5.1.2
7. rxn02483 | 4-Carboxymuconolactone carboxy-lyase | 4-Carboxymuconolactone => CO2 + 3-oxoadipate-enol-lactone | EC 4.1.1.44
8. rxn02144 | 4-carboxymethylbut-3-en-4-olide enol-lactonohydrolase | H2O + 3-oxoadipate-enol-lactone <=> 3-Oxoadipate | EC 3.1.1.24
9. rxn02688 | mandelate racemase | (S)-Mandelate <=> (R)-Mandelate | EC 5.1.2.2; dG'0 0.0 +/- 0.0 kcal/mol (eQuilibrator)
10. rxn02782 | 2,5-Dihydro-5-oxofuran-2-acetate lyase (decyclizing) | Muconolactone <=> H+ + cis,cis-Muconate | EC 5.5.1.1; dG'0 1.9 +/- 0.8 kcal/mol (openTECR)
11. rxn15641 | 2,5-Dihydro-5-oxofuran-2-acetate lyase (decyclizing) | H+ + cis,cis-Muconate <=> (S)-5-Oxo-2,5-dihydrofuran-2-acetate | EC 5.5.1.1; dG'0 -1.9 +/- 0.8 kcal/mol (openTECR)
12. rxn15642 | (S)-5-oxo-2,5-dihydrofuran-2-acetate delta3-delat2-isomerase | (S)-5-Oxo-2,5-dihydrofuran-2-acetate => H+ + 3-oxoadipate-enol-lactone | EC 5.3.3.4
13. rxn02904 | (S)-4-Hydroxymandelate racemase | (S)-4-Hydroxymandelate <=> (R)-4-Hydroxymandelate | EC 5.1.2.2; dG'0 0.0 +/- 0.0 kcal/mol (eQuilibrator)
14. rxn02971 | 5-oxo-2,5-dihydrofuran-2-acetate delta3-delat2-isomerase | Muconolactone => H+ + 3-oxoadipate-enol-lactone | EC 5.3.3.4
15. rxn16901 | quinate dehydrogenase (quinone) | Quinate + Quinones <=> 5-Dehydroquinate + Reduced-Quinones | EC 1.1.5.8
16. rxn02213 | 3-Dehydroquinate hydro-lyase | 5-Dehydroquinate <=> H2O + 3-Dehydroshikimate | EC 4.2.1.10; dG'0 -1.3 +/- 0.5 kcal/mol (openTECR)
17. rxn01188 | 3-dehydroshikimate hydro-lyase | 3-Dehydroshikimate => H2O + Protocatechuate | EC 4.2.1.118
18. rxn01192 | Protocatechuate:oxygen 3,4-oxidoreductase (decyclizing) | O2 + Protocatechuate => 2 H+ + 3-Carboxy-cis,cis-muconate | EC 1.13.11.3
19. rxn18922 | 4-HYDROXYMANDELATE-OXY-RXN.c | (S)-4-Hydroxymandelate + Acceptor <=> 4-Hydroxybenzoylformate + Donor-H2
20. rxn01933 | 4-Hydroxybenzoylformate carboxy-lyase | H+ + 4-Hydroxybenzoylformate => CO2 + p-Hydroxybenzaldehyde | EC 4.1.1.7
21. rxn00957 | 4-hydroxybenzaldehyde:NAD+ oxidoreductase | H2O + NAD + p-Hydroxybenzaldehyde => NADH + 2 H+ + 4-Hydroxybenzoate | EC 1.2.1.28, 1.2.1.64; dG'0 -8.4 +/- 0.4 kcal/mol (eQuilibrator)
22. rxn00962 | 4-hydroxybenzoate,NADPH:oxygen oxidoreductase (3-hydroxylating) | NADPH + O2 + H+ + 4-Hydroxybenzoate => H2O + NADP + Protocatechuate | EC 1.14.13.2, 1.14.13.33
23. rxn20168 | (S)-mandelate dehydrogenase | (S)-Mandelate + Acceptor <=> Benzoylformate + Donor-H2 | EC 1.1.99.31
24. rxn01294 | benzoylformate carboxy-lyase (benzaldehyde-forming) | H+ + Benzoylformate => CO2 + Benzaldehyde | EC 4.1.1.7
25. rxn01032 | Benzaldehyde:NAD+ oxidoreductase | H2O + NAD + Benzaldehyde => NADH + 2 H+ + Benzoate | EC 1.2.1.28, 1.2.1.29; dG'0 -8.2 +/- 0.4 kcal/mol (eQuilibrator)
26. rxn03897 | R05621 | NADH + O2 + H+ + Benzoate => NAD + cis-1,2-dihydroxybenzoate | EC 1.14.12.10
27. rxn00584 | (1R,6S)-1,6-dihydroxycyclohexa-2,4-diene-1-carboxylate:NAD+ oxidoreductase (decarboxylating) | NAD + cis-1,2-dihydroxybenzoate => NADH + CO2 + Catechol | EC 1.3.1.25
28. rxn00587 | Catechol:oxygen 2,3-oxidoreductase (decyclizing) | O2 + Catechol => H+ + 2-Hydroxymuconic semialdehyde | EC 1.13.11.2
29. rxn18913 | HOD hydrolase | H2O + 2-Hydroxymuconic semialdehyde => Formate + H+ + 2-keto-4-pentenoate | EC 3.7.1.9; dG'0 -14.0 +/- 0.5 kcal/mol (eQuilibrator)
30. rxn17400 | 2-keto-4-pentenoate (vinylpyruvate)hydratase | H2O + 2-keto-4-pentenoate <=> 4-Hydroxy-2-oxovalerate | EC 4.2.1.80; dG'0 -0.6 +/- 0.4 kcal/mol (eQuilibrator)
31. rxn25059 | indoleamine 2,3-dioxygenase | O2 + L-Tryptophan => N-Formyl-L-kynurenine | EC 1.13.11.11, 1.13.11.52
32. rxn19202 | formylkynureninase | H2O + N-Formyl-L-kynurenine <=> Formate + H+ + Kynurenine | EC 3.5.1.9
33. rxn19993 | L-kynurenine hydrolase | H2O + Kynurenine => L-Alanine + H+ + Anthranilate | EC 3.7.1.3; dG'0 -13.9 +/- 0.6 kcal/mol (eQuilibrator)
34. rxn00594 | Anthranilate,NADH:oxygen oxidoreductase (1,2-hydroxylating, deaminating, decarboxylating) | NADH + O2 + 3 H+ + Anthranilate => NAD + CO2 + NH3 + Catechol | EC 1.14.12.1
35. rxn00588 | Catechol:oxygen 1,2-oxidoreductase(decyclizing) | O2 + Catechol => 2 H+ + cis,cis-Muconate | EC 1.13.11.1
36. rxn27111 | SHIKIMATE-PQQ-RXN.c | Shikimate + Quinones <=> 3-Dehydroshikimate + Reduced-Quinones | EC 1.1.5.8
37. rxn37547 | SHIKIMATE-PQQ-RXN.c.metaexp.2-METHYL-3-PHYTYL-14-NAPHTHOQUINONE_CPD-12831 | Shikimate + Vitamin K1 <=> 3-Dehydroshikimate + Phytonadiol | EC 1.1.5.8
38. rxn35592 | quinate dehydrogenase (quinone) | Quinate + Vitamin K1 <=> 5-Dehydroquinate + Phytonadiol | EC 1.1.5.8
39. rxn35593 | quinate dehydrogenase (quinone) | Quinate + p-Benzosemiquinone <=> H+ + Quinol + 5-Dehydroquinate | EC 1.1.5.8
40. rxn35594 | quinate dehydrogenase (quinone) | Quinate + 2-Demethylmenaquinone 8 <=> 5-Dehydroquinate + 2-Demethylmenaquinol 8 | EC 1.1.5.8
41. rxn35595 | quinate dehydrogenase (quinone) | Quinate + Demethylphylloquinone <=> 5-Dehydroquinate + 3-phytyl-1,4-naphtoquinol | EC 1.1.5.8
42. rxn37550 | SHIKIMATE-PQQ-RXN.c.metaexp.CPD-12830_CPD-6947 | Shikimate + Demethylphylloquinone <=> 3-Dehydroshikimate + 3-phytyl-1,4-naphtoquinol | EC 1.1.5.8
43. rxn37548 | SHIKIMATE-PQQ-RXN.c.metaexp.BENZOSEMIQUINONE_HYDROQUINONE | Shikimate + p-Benzosemiquinone <=> H+ + Quinol + 3-Dehydroshikimate | EC 1.1.5.8
44. rxn37549 | SHIKIMATE-PQQ-RXN.c.metaexp.CPD-12115_DEMETHYLMENAQUINONE | Shikimate + 2-Demethylmenaquinone 8 <=> 3-Dehydroshikimate + 2-Demethylmenaquinol 8 | EC 1.1.5.8
45. rxn35596 | quinate dehydrogenase (quinone) | Quinate + Ubiquinone-8 => 5-Dehydroquinate + Ubiquinol-8 | EC 1.1.5.8
46. rxn35597 | quinate dehydrogenase (quinone) | Quinate + Ubiquinone-9 => 5-Dehydroquinate + ubiquinol(9) | EC 1.1.5.8
47. rxn35598 | quinate dehydrogenase (quinone) | Quinate + Ubidecarenone => 5-Dehydroquinate + ubiquinol(10) | EC 1.1.5.8
48. rxn37551 | SHIKIMATE-PQQ-RXN.c.metaexp.CPD-9956_UBIQUINONE-8 | Shikimate + Ubiquinone-8 => 3-Dehydroshikimate + Ubiquinol-8 | EC 1.1.5.8
49. rxn37552 | SHIKIMATE-PQQ-RXN.c.metaexp.CPD-9957_UBIQUINONE-9 | Shikimate + Ubiquinone-9 => 3-Dehydroshikimate + ubiquinol(9) | EC 1.1.5.8
50. rxn37553 | SHIKIMATE-PQQ-RXN.c.metaexp.CPD-9958_UBIQUINONE-10 | Shikimate + Ubidecarenone => 3-Dehydroshikimate + ubiquinol(10) | EC 1.1.5.8
51. rxn42956 | unnamed reaction | Quinate + Quinones <=> (nothing) | EC 1.1.5.8
52. rxn44763 | unnamed reaction | (S)-4-Hydroxymandelate + ETR-Quinones <=> 4-Hydroxybenzoylformate + ETR-Quinols
53. rxn46590 | unnamed reaction | Shikimate + Quinones <=> (nothing)
54. rxn00595 | Anthranilate,NADPH:oxygen oxidoreductase (1,2-hydroxylating, deaminating, decarboxylating) | NADPH + O2 + 3 H+ + Anthranilate => NADP + CO2 + NH3 + Catechol | EC 1.14.12.1
55. rxn00728 | L-Kynurenine hydrolase | H2O + L-Kynurenine => L-Alanine + H+ + Anthranilate | EC 3.7.1.3; dG'0 -13.9 +/- 0.6 kcal/mol (eQuilibrator)
56. rxn17066 | anthranilate hydroxylase | O2 + 3 H+ + Anthranilate + NADH-P-OR-NOP <=> CO2 + NH3 + Catechol + NAD-P-OR-NOP | EC 1.14.12.1
57. rxn00958 | 4-Hydroxybenzaldehyde:NADP+ oxidoreductase | H2O + NADP + p-Hydroxybenzaldehyde => NADPH + 2 H+ + 4-Hydroxybenzoate | EC 1.2.1.7; dG'0 -8.4 +/- 0.4 kcal/mol (eQuilibrator)
58. rxn01033 | benzaldehyde:NADP+ oxidoreductase | H2O + NADP + Benzaldehyde => NADPH + 2 H+ + Benzoate | EC 1.2.1.7; dG'0 -8.2 +/- 0.4 kcal/mol (eQuilibrator)
59. rxn41021 | unnamed reaction | H2O + 2-Hydroxymuconic semialdehyde => Formate + H+ + (2Z)-2-hydroxypenta-2,4-dienoate | EC 3.7.1.9; dG'0 -9.5 +/- 0.5 kcal/mol (eQuilibrator)
60. rxn41825 | unnamed reaction | H2O + N-Formyl-L-kynurenine => Formate + H+ + L-Kynurenine | EC 3.5.1.9

Classes: Aromatic Compound Degradation; Degradation/Utilization/Assimilation

Contains: 2-hydroxypenta-2,4-dienoate degradation; 3-oxoadipate degradation; 4-hydroxymandelate degradation; anthranilate degradation I (aerobic); aromatic compounds degradation via β-ketoadipate; benzoate degradation I (aerobic); catechol degradation I (meta-cleavage pathway); catechol degradation III (ortho-cleavage pathway); catechol degradation to β-ketoadipate; catechol degradation to 2-hydroxypentadienoate I; L-tryptophan degradation I (via anthranilate); mandelate degradation I; mandelate degradation to acetyl-CoA; protocatechuate degradation II (ortho-cleavage pathway); quinate degradation I; shikimate degradation I